CD163: pathway-derived functional interactions
Reactome functional interaction network. Organism: Homo sapiens.

CD163 is acted on by [catalysis] ADAM17.
CD163 is acted on by [expression control] ETS2, JUN, SP1, SPI1.
CD163 is functionally linked, without direction, to [same complex, shared input] HBA1, HBB, HP, MYH9.